Relations of Homo sapiens CYP4F11 in Recon X, through Pathway Commons
The pairs below are inferred automatically from reactions and complexes. Any citations are for those, not for the pair itself.

CYP4F11 catalyses a step that follows the step catalysed by ACSL1 [PMID 9694844, 9784915]; ACSL3 [PMID 9694844, 9784915]; ACSL4 [PMID 9694844, 9784915]; ACSL5 [PMID 9694844, 9784915]; EPHX1; HSD17B2 [PMID 8099587, 9380738]; HSD17B7 [PMID 9380738, 12732193]; SLC27A2 [PMID 9694844, 9784915]; STS [PMID 2668275, 6957717, 10337002, 12038704].
CYP4F11 catalyses a step that precedes the step catalysed by ACSL1 [PMID 9694844, 9784915]; ACSL3 [PMID 9694844, 9784915]; ACSL4 [PMID 9694844, 9784915]; ACSL5 [PMID 9694844, 9784915]; EPHX1; SLC27A2 [PMID 9694844, 9784915].
CYP4F11 controls consumption of 17beta-estradiol [PMID 9380738]; arachidonate [PMID 8651708, 15006160]; benzo[a]pyrene; dibenzo[a,l]pyrene; estrone [PMID 10337002, 12038704].
CYP4F11 controls production of 11,12-EET [PMID 8651708]; 14,15-EET [PMID 8651708]; 16alpha-hydroxyestrone [PMID 10337002, 12038704]; 2-hydroxy-17beta-estradiol [PMID 9380738]; 5,6-EET [PMID 8651708]; 8,9-EET [PMID 8651708]; FAD [PMID 8651708].